periplasmic disulfide bond reduction (MetaCyc pathway; reactions matched in BKMS-react)

- thioredoxin:protein disulfide reductase (EC 1.8.4.16): [oxidized DsbD protein] + two reduced cysteine residues in a protein = [reduced DsbD protein] + intra-protein disulfide
   note: natural substrates, generic, protein
   ids: MetaCyc RXN-20057
- thioredoxin:protein disulfide reductase (EC 1.8.4.16): oxidized thioredoxin + [reduced DsbD protein] = reduced thioredoxin + [oxidized DsbD protein]
   note: natural substrates, generic, protein
   ids: MetaCyc RXN-20161
Gene names in square brackets are Swiss-Prot proteins with that EC number.